Reaction: (S)-p-Nitro-2-bromo-1-phenylethanol <-> Hydrobromic acid + p-Nitrostyrene oxide (SABIO-RK)

Agrobacterium tumefaciens: In C-halide compounds (EC 3.8.1).
  - (S)-p-Nitro-2-bromo-1-phenylethanol => Hydrobromic acid + p-Nitrostyrene oxide; rate law Michaelis-Menten; recombinant; pH 7.5, 30 °C; Km((S)-p-Nitro-2-bromo-1-phenylethanol) 0.00043 ± 5e-05 M, kcat/Km((S)-p-Nitro-2-bromo-1-phenylethanol) 1.6e+04 M^-1 s^-1, kcat 7 ± 1 s^-1
  - p-Nitrostyrene oxide + Hydrobromic acid => (S)-p-Nitro-2-bromo-1-phenylethanol; rate law Product inhibition; recombinant; pH 8, 30 °C; Ki((S)-p-Nitro-2-bromo-1-phenylethanol) 0.001 M
Agrobacterium tumefaciens: In C-halide compounds (EC 3.8.1), hheC (Q93D82). Source: Kinetic mechanism and enantioselectivity of halohydrin dehalogenase from Agrobacterium radiobacter (PMID 12731879).
  - (S)-p-Nitro-2-bromo-1-phenylethanol => p-Nitrostyrene oxide + Hydrobromic acid; rate law Sequential ordered Uni Bi; recombinant; Ki(Hydrobromic acid) 0.0012 M, Km((S)-p-Nitro-2-bromo-1-phenylethanol) 0.00043 ± 5e-05 M, Ki(p-Nitrostyrene oxide) 0.0013 M, concentration((S)-p-Nitro-2-bromo-1-phenylethanol) 0.0001 to 0.0016 M, concentration(Hydrobromic acid) 0 to 0.002 M, kcat 7 ± 1 s^-1
  - (S)-p-Nitro-2-bromo-1-phenylethanol => Hydrobromic acid + p-Nitrostyrene oxide; rate law Michaelis-Menten; recombinant; pH 8, 30 °C; kcat 7 ± 1 s^-1, kcat/Km((S)-p-Nitro-2-bromo-1-phenylethanol) 1.6e+04 M^-1 s^-1, Km((S)-p-Nitro-2-bromo-1-phenylethanol) 0.00043 ± 5e-05 M
Agrobacterium tumefaciens: In C-halide compounds (EC 3.8.1), hheC (Q93D82). Source: Improved Catalytic Properties of Halohydrin Dehalogenase by Modification of the Halide-Binding Site (PMID 15850394).
  - (S)-p-Nitro-2-bromo-1-phenylethanol => Hydrobromic acid + p-Nitrostyrene oxide
  - (S)-p-Nitro-2-bromo-1-phenylethanol => p-Nitrostyrene oxide + Hydrobromic acid